Text mining of the figure suggests these Homo sapiens genes: DRD4, TGFBR2, TGFBR1, BMPR2, SMAD2, SMAD9, SMAD5, SMAD1, JAG1, SNAI1, SMAD4, SET

Caption: Schematic representation of constitutive DRD4 activates TGF‐β receptors independent of ligands to promote CRC metastasis. A) DRD4 activates the β‐Arrestin2/PP2A/AKT pathway independently of DA by interacting with TGF‐β receptors, thus triggering phosphorylation of Smad2/1/5/9 and promoting EMT through upregulation of SNAI1 and JAG1, ultimately enhancing metastatic potential
Paper: DRD4 Interacts with TGF‐β Receptors to Drive Colorectal Cancer Metastasis Independently of Dopamine Signaling Pathway. Yuan Zhou, et al. Adv Sci (Weinh). 2025 Feb;12(6). PMC11809390, F8
Pathway figure: Constitutive DRD4 activates TGF‐B receptors independent of ligands to promote CRC metastasis
